The Curt Protein (CurtP) Family (TC 8.A.155)
============================================

Transporter Classification Database family. Class 8: Accessory Factors Involved in Transport; subclass 8.A: Auxiliary transport proteins.

The CURT Protein (CurtP) Family Thylakoids are flattened sacs while cristae are parts of the inner mitochondrial membrane, connected by the crista junction, but the crista lumen is separated from the intermembrane space. The shape of thylakoids and cristae involves membranes with small (5-30 nm) radii of curvature. The mechanism of curvature is largely a function of Curt proteins in thylakoids and Mitochondrial Organising Site and Crista Organising Centre proteins as well as oligomeric FOF1 ATP synthase in cristae. A subordinate, or minimal, role is attributable to lipids with areas of their head group greater (convex leaflet) or smaller (concave leaflet) than the area of the lipid tail (Raven 2020). Examples of the latter group are monogalactosyl-diglycerides in thylakoids and cardiolipins in cristae. The volume per unit area on the lumen side of the membrane is less than that of the chloroplast stroma or cyanobacterial cytosol for thylakoids, and mitochondrial matrix for cristae. A low volume per unit area of thylakoids and cristae means a small lumen width that is the average of wider spaces between lipid parts of the membranes and the narrower gaps dominated by extra-membrane components of transmembrane proteins. These structural constraints have important implications for the movement of the electron carriers plastocyanin and cytochrome c6 (thylakoids) and cytochrome c (cristae) and hence the separation of the membrane-associated electron donors to, and electron acceptors from, these water-soluble electron carriers. The donor/acceptor pairs, are the cytochrome fb6Fenh complex and P700(+) in thylakoids, and Complex III and Complex IV of cristae. The other energy flux parallel to the membranes is that of the proton motive force generated by redox-powered H+ pumps into the lumen to the proton motive force use in ATP synthesis by H+ flux from the lumen through the ATP synthase. For both the electron transport and proton motive force movements, concentration differences of reduced and oxidised electron carriers and protonated and deprotonated pH buffers are involved. The need for diffusion along a congested route of these energy transfer agents may limit the separation of sources and sinks parallel to the membranes of thylakoids and cristae (Raven 2020).